RHEA:32099: 2,4,7-trihydroxy-1,4-benzoxazin-3-one-glucoside 7-O-methyltransferase

Enzyme classification: EC 2.1.1.241, 2,4,7-trihydroxy-1,4-benzoxazin-3-one-glucoside 7-O-methyltransferase
Equation: TRIBOA beta-D-glucoside + S-adenosyl-L-methionine = DIMBOA beta-D-glucoside + S-adenosyl-L-homocysteine + H(+)
Left side:
- TRIBOA beta-D-glucoside [TRIBOA β-D-glucoside]: CHEBI:63671; formula C14H17NO10, charge 0; SMILES O=C1[C@@H](O[C@@H]2O[C@H](CO)[C@@H](O)[C@H](O)[C@H]2O)Oc2cc(O)ccc2N1O
- S-adenosyl-L-methionine [S-adenosyl-L-methionine zwitterion]: CHEBI:59789; formula C15H23N6O5S, charge 1; SMILES C[S+](CC[C@H]([NH3+])C(=O)[O-])C[C@H]1O[C@@H](n2cnc3c(N)ncnc32)[C@H](O)[C@@H]1O
Right side:
- DIMBOA beta-D-glucoside [(2R)-DIMBOA glucoside]: CHEBI:37573; formula C15H19NO10, charge 0; SMILES COc1ccc2c(c1)O[C@H](O[C@@H]1O[C@H](CO)[C@@H](O)[C@H](O)[C@H]1O)C(=O)N2O
- S-adenosyl-L-homocysteine [S-adenosyl-L-homocysteine zwitterion]: CHEBI:57856; formula C14H20N6O5S, charge 0; SMILES Nc1ncnc2c1ncn2[C@@H]1O[C@H](CSCC[C@H]([NH3+])C(=O)[O-])[C@@H](O)[C@H]1O
- H(+) [hydron]: CHEBI:15378; formula H, charge 1; SMILES [H+]
Reaction SMILES (left to right): O=C1[C@@H](O[C@@H]2O[C@H](CO)[C@@H](O)[C@H](O)[C@H]2O)OC2=CC(O)=CC=C2N1O.C[S+](CC[C@H]([NH3+])C(=O)[O-])C[C@H]1O[C@@H](N2C=NC3=C2N=CN=C3N)[C@H](O)[C@@H]1O>>COC1=CC2=C(C=C1)N(O)C(=O)[C@@H](O[C@@H]1O[C@H](CO)[C@@H](O)[C@H](O)[C@H]1O)O2.NC1=NC=NC2=C1N=CN2[C@@H]1O[C@H](CSCC[C@H]([NH3+])C(=O)[O-])[C@@H](O)[C@H]1O.[H+]
Status: approved, chemically balanced.
Gene Ontology function: GO:0102718 TRIBOA-glucoside methyltransferase activity
Cross-references: MetaCyc RXN-6687; KEGG R08973

Enzymes curated in Swiss-Prot (1 proteins, 1 organisms):
- Zea mays (Maize): BX7, TRIBOA-glucoside O-methyltransferase BX7 (B1P123; experimental; PMID:18192444)

Literature: PMID:18192444
